MNXR200311: reaction in the MetaNetX namespace

Reaction: uridine-5'-aldehyde (MNXM1100676) + glycine (MNXM29) = (5'S,6'S)-C-glycyluridine (MNXM1410528)
Mass and charge balanced.
Compounds:
- uridine-5'-aldehyde (MNXM1100676; chebi:86258), C9H10N2O6, charge 0, SMILES O=C[C@H]1O[C@@H](N2C=CC(=O)NC2=O)[C@H](O)[C@@H]1O
- glycine (MNXM29; chebi:57305), C2H5NO2, charge 0, SMILES [NH3+]CC(=O)[O-]
- (5'S,6'S)-C-glycyluridine (MNXM1410528; chebi:229461), C11H15N3O8, charge 0, SMILES [NH3+][C@H](C(=O)[O-])[C@H](O)[C@H]1O[C@@H](N2C=CC(=O)NC2=O)[C@H](O)[C@@H]1O
EC numbers: 4.1.2

The same reaction in each source database:
- MetaCyc RXN-23813: 5'-dehydrouridine + glycine => 5'-C-glycyluridine
